Regulator of telomere elongation helicase 1 (gene RTEL1, UniProt Q9NZ71, HMDBP11928, locus 20q13.3); also called Novel helicase-like

Organism: Homo sapiens
EC: 5.6.2.-
Specific function: ATP-dependent DNA helicase required to suppress inappropriate homologous recombination, thereby playing a central role DNA repair and in the maintenance of genomic stability. Antagonizes homologous recombination by promoting the disassembly of D loop recombination intermediates. Also required to regulate telomere length; probably due to its anti-recombinase function.

Associated metabolites:
Adenosine triphosphate; Water; ADP; Phosphate

Gene Ontology:
Biological process: telomere maintenance; regulation of double-strand break repair via homologous recombination; DNA repair
Cellular component: nucleus
Molecular function: ATP binding; metal ion binding; 4 iron, 4 sulfur cluster binding; DNA binding; ATP-dependent DNA helicase activity